strychnine biosynthesis

Organisms with evidence: Catharanthus roseus, Rauvolfia serpentina
Source: MetaCyc
The source copy stores no step order; order and directions below are inferred from shared metabolites.

Identifier: PWY-8216
Pathway class: Indole Alkaloid Biosynthesis; Terpenoid Alkaloid Biosynthesis
Expected taxonomic range: Strychnos

Steps:
1. 3-α(S)-strictosidine + H2O => strictosidine aglycone + D-glucopyranose (EC 3.2.1.105; STRICTOSIDINE-BETA-GLUCOSIDASE-RXN)
   enzyme: strictosidine β-glucosidase [Catharanthus roseus], encoded by SGD (Q9M7N7); located in endoplasmic reticulum lumen
   enzyme: strictosidine glucosidase [Rauvolfia serpentina], encoded by SGR1 (Q8GU20); inhibited by serpentine, Cu2+
2. strictosidine aglycone => cathenamine + H2O (RXN-8223; spontaneous)
3. cathenamine <=> 4,21-dehydrogeissoschizine (RXN-19979; spontaneous)
4. 4,21-dehydrogeissoschizine + NADPH => 19E-geissoschizine + NADP+ (EC 1.3.1.36; GEISSOSCHIZINE-DEHYDROGENASE-RXN)
   enzyme: geissoschizine synthase [Catharanthus roseus], encoded by GS1 (Caros006689)
5. 19E-geissoschizine + H+ + oxygen + a reduced [NADPH-hemoprotein reductase] => intermediate I + 2 H2O + an oxidized [NADPH-hemoprotein reductase] (EC 1.14.19.M23; RXN-19985)
   enzyme: geissoschizine oxidase [Catharanthus roseus], encoded by CYP71D1V1 (Caros007686)
6. intermediate I => dehydropreakuammicine (RXN-22113)
   no enzyme is linked to this step in the database
7. dehydropreakuammicine + H2O => norfluorocurarine + CO2 + methanol (RXN-22114)
   no enzyme is linked to this step in the database
8. norfluorocurarine + oxygen + 2 NADPH + 2 H+ => 18-hydroxynorfluorocurarine + H2O + 2 NADP+ (RXN-22115)
   no enzyme is linked to this step in the database
9. 18-hydroxynorfluorocurarine + acetyl-CoA + H2O => prestrychnine + coenzyme A (EC 2.3.3.-; RXN-22116)
   no enzyme is linked to this step in the database
10. prestrychnine => strychnine + 2 H2O (RXN-22117)
   no enzyme is linked to this step in the database

Genes (4): SGD, SGR1, GS1, CYP71D1V1
